Reaction: (22S)-22-hydroxycampest-4-en-3-one (MNXM1371528) + [Reduced NADPH---hemoprotein reductase] (MNXM728239) + O2 (MNXM735438) = (22R,23R)-22,23-Dihydroxy-campest-4-en-3-one (MNXM1371909) + [Oxidized NADPH---hemoprotein reductase] (MNXM729103) + H2O (WATER)
Not balanced or not checked.
Compounds:
- (22S)-22-hydroxycampest-4-en-3-one (MNXM1371528; chebi:72330), C28H46O2, charge 0, SMILES CC(C)[C@H](C)C[C@H](O)[C@@H](C)[C@H]1CC[C@H]2[C@@H]3CCC4=CC(=O)CC[C@]4(C)[C@H]3CC[C@]12C
- [Reduced NADPH---hemoprotein reductase] (MNXM728239; keggC:C03024)
- O2 (MNXM735438; chebi:15379), O2, charge 0, SMILES O=O
- (22R,23R)-22,23-Dihydroxy-campest-4-en-3-one (MNXM1371909; keggC:C16253), C28H46O3, charge 0, SMILES CC(C)[C@H](C)[C@@H](O)[C@H](O)[C@@H](C)[C@H]1CCC2[C@@H]3CCC4=CC(=O)CC[C@]4(C)[C@H]3CC[C@@]21C
- [Oxidized NADPH---hemoprotein reductase] (MNXM729103; keggC:C03161)
- H2O (WATER; mnx:WATER), H2O, charge 0, SMILES [H]O[H]

The same reaction in each source database:
- KEGG: (22S)-22-Hydroxycampest-4-en-3-one + [Reduced NADPH---hemoprotein reductase] + Oxygen <=> (22R,23R)-22,23-Dihydroxy-campest-4-en-3-one + [Oxidized NADPH---hemoprotein reductase] + H2O

Names: 22alpha-hydroxy-campest-4-en-3-one,[reduced NADPH---hemoprotein reductase]:oxygen oxidoreductase (C-23-hydroxylating); 22alpha-hydroxysteroid 23-monooxygenase
EC numbers: 1.14.14.147 (22alpha-hydroxysteroid 23-monooxygenase)
Source identifiers: KEGG R07787
MetaNetX MNXR150083
